Pathway: Metabolic pathways (part 20 of 40)
KEGG reference pathway map01100

Zeaxanthin biosynthesis, lycopene => beta-carotene => zeaxanthin (module M01045):
Step 3: beta-Carotene => beta-Cryptoxanthin. Reaction R07558: beta-Carotene + 2 Reduced ferredoxin + H+ + Oxygen <=> beta-Cryptoxanthin + 2 Oxidized ferredoxin + H2O [EC 1.14.15.24, 1.14.13.-, 1.14.-.-]. Catalysed by beta-carotene hydroxylase (crtR, K02294); beta-carotene 3-hydroxylase (crtZ, K15746); beta-ring hydroxylase (LUT5, CYP97A3, K15747); beta-carotene 3-hydroxylase (CYP175A, K22492); beta-carotene 4-ketolase/3-hydroxylase (CRTS, ASY, K23037).
Step 4: beta-Cryptoxanthin => Zeaxanthin. Reaction R07559: beta-Cryptoxanthin + 2 Reduced ferredoxin + H+ + Oxygen <=> Zeaxanthin + 2 Oxidized ferredoxin + H2O [EC 1.14.15.24, 1.14.13.-, 1.14.-.-]. Catalysed by beta-carotene hydroxylase (crtR, K02294); beta-carotene 3-hydroxylase (crtZ, K15746); beta-ring hydroxylase (LUT5, CYP97A3, K15747); beta-carotene 3-hydroxylase (CYP175A, K22492); beta-carotene 4-ketolase/3-hydroxylase (CRTS, ASY, K23037).

Neurosporaxanthin biosynthesis, fungi, lycopene => neurosporaxanthin (module M01042):
Step 1: Lycopene <=> 3,4-Dehydrolycopene. Reaction R07518: Lycopene + Reduced acceptor + Oxygen <=> 3,4-Dehydrolycopene + Acceptor + H2O [EC 1.3.99.30]. Catalysed by phytoene desaturase (3,4-didehydrolycopene-forming) (AL1, K15745).
Step 2: Reaction R10508: 3,4-Dehydrolycopene <=> Torulene [EC 5.5.1.19]. Catalysed by 15-cis-phytoene synthase / lycopene beta-cyclase (AL2, K17841).
Step 3: Torulene <=> 4'-Apo-beta,psi-caroten-4'-al. Reaction R09782: Torulene + Oxygen <=> 4'-Apo-beta,psi-caroten-4'-al + 3-Methyl-2-butenal [EC 1.13.11.59]. Catalysed by torulene dioxygenase (carT, CAO-2, K17842).
Step 4: 4'-Apo-beta,psi-caroten-4'-al <=> Neurosporaxanthin. Reaction R09783: 4'-Apo-beta,psi-caroten-4'-al + NAD+ + H2O <=> Neurosporaxanthin + NADH + H+ [EC 1.2.1.82]. Catalysed by beta-apo-4'-carotenal oxygenase (carD, K17819).

dTDP-Qui4NAc biosynthesis, Glc-1P => dTDP-Qui4NAc (module M01026):
Step 1: D-Glucose 1-phosphate <=> dTDP-glucose. Reaction R02328 (rfbA, UDP-N-acetylglucosamine diphosphorylase / glucose-1-phosphate thymidylyltransferase / UDP-N-acetylgalactosamine diphosphorylase / glucosamine-1-phosphate N-acetyltransferase / galactosamine-1-phosphate N-acetyltransferase), as in step 1 of module M01023.
Step 2: dTDP-glucose <=> dTDP-4-oxo-6-deoxy-D-glucose. Reaction R06513 (rfbB), as in step 2 of module M01023.
Step 3: dTDP-4-oxo-6-deoxy-D-glucose <=> dTDP-4-amino-4,6-dideoxy-D-glucose. Reaction R02773 (desI, acbV, vioA, calS13), as in step 1 of module M00797.
Step 4: dTDP-4-amino-4,6-dideoxy-D-glucose <=> dTDP-4-acetamido-4,6-dideoxy-D-glucose. Reaction R10174: Acetyl-CoA + dTDP-4-amino-4,6-dideoxy-D-glucose <=> CoA + dTDP-4-acetamido-4,6-dideoxy-D-glucose [EC 2.3.1.209]. Catalysed by dTDP-4-amino-4,6-dideoxy-D-glucose acyltransferase (vioB, K21379).

Serine biosynthesis, glycerate-3P => serine (module M00020):
Step 1: 3-Phospho-D-glycerate <=> 3-Phosphonooxypyruvate. Reaction R01513: 3-Phospho-D-glycerate + NAD+ <=> 3-Phosphonooxypyruvate + NADH + H+ [EC 1.1.1.95]. Catalysed by D-3-phosphoglycerate dehydrogenase / 2-oxoglutarate reductase (serA, PHGDH, K00058).
Step 2: 3-Phosphonooxypyruvate <=> O-Phospho-L-serine. Reaction R04173: O-Phospho-L-serine + 2-Oxoglutarate <=> 3-Phosphonooxypyruvate + L-Glutamate [EC 2.6.1.52]. Catalysed by phosphoserine aminotransferase (serC, PSAT1, K00831); phosphoserine transaminase (K28205).
Step 3: O-Phospho-L-serine <=> L-Serine. Reaction R00582: O-Phospho-L-serine + H2O <=> L-Serine + Orthophosphate [EC 3.1.3.3]. Catalysed by phosphoserine phosphatase (serB, PSPH, K01079); phosphoserine / homoserine phosphotransferase (thrH, K02203); phosphoserine phosphatase (psp, K22305); phosphoserine phosphatase (ysaA, K25528).

Phenylalanine biosynthesis, chorismate => phenylpyruvate => phenylalanine (module M00024):
Step 1: Reaction R01715: Chorismate <=> Prephenate [EC 5.4.99.5]. Catalysed by chorismate mutase (K01850); chorismate mutase (tyrA1, K04092); chorismate mutase (pheA1, K04093); chorismate mutase (AROA1, aroA, K04516); chorismate mutase (aroH, K06208); chorismate mutase (pheB, K06209); 3-deoxy-7-phosphoheptulonate synthase / chorismate mutase (aroG, aroA, K13853); chorismate mutase / prephenate dehydratase (pheA, K14170); chorismate mutase / prephenate dehydrogenase (tyrA, K14187).
Step 2: Prephenate <=> Phenylpyruvate. Reaction R01373: Prephenate <=> Phenylpyruvate + H2O + CO2 [EC 4.2.1.51, 4.2.1.91]. Catalysed by cyclohexadienyl dehydratase (pheC, K01713); prephenate dehydratase (pheA2, K04518); arogenate/prephenate dehydratase (ADT, PDT, K05359); chorismate mutase / prephenate dehydratase (pheA, K14170).
Step 3: Phenylpyruvate <=> L-Phenylalanine. Reaction R00694: L-Phenylalanine + 2-Oxoglutarate <=> Phenylpyruvate + L-Glutamate [EC 2.6.1.1, 2.6.1.5, 2.6.1.57, 2.6.1.9]. Catalysed by aspartate aminotransferase, chloroplastic (ASP5, K00811); aspartate aminotransferase (aspB, K00812); aspartate aminotransferase (aspC, K00813); tyrosine aminotransferase (TAT, K00815); histidinol-phosphate aminotransferase (hisC, K00817); aromatic-amino-acid transaminase (tyrB, K00832); aromatic amino acid aminotransferase I / 2-aminoadipate transaminase (ARO8, K00838); aromatic amino acid aminotransferase II (ARO9, K05821); aspartate aminotransferase (yhdR, K11358); aspartate aminotransferase, cytoplasmic (GOT1, AAT2, K14454); aspartate aminotransferase, mitochondrial (GOT2, K14455); bifunctional aspartate aminotransferase and glutamate/aspartate-prephenate aminotransferase (PAT, AAT, K15849).

Tyrosine biosynthesis, chorismate => HPP => tyrosine (module M00025):
Step 1: Chorismate <=> Prephenate. Reaction R01715 (chorismate mutase, tyrA1, pheA1, AROA1, aroH, pheB, aroG, pheA, tyrA), as in step 1 of module M00024.
Step 2: Prephenate <=> 3-(4-Hydroxyphenyl)pyruvate. Reaction R01728: Prephenate + NAD+ <=> 3-(4-Hydroxyphenyl)pyruvate + CO2 + NADH + H+ [EC 1.3.1.12]. Catalysed by cyclohexadieny/prephenate dehydrogenase (tyrC, K00220); prephenate dehydrogenase (tyrA2, K04517); chorismate mutase / prephenate dehydrogenase (tyrA, K14187); cyclohexadieny/prephenate dehydrogenase / 3-phosphoshikimate 1-carboxyvinyltransferase (K24018). Alternatively: Reaction R01730: Prephenate + NADP+ <=> 3-(4-Hydroxyphenyl)pyruvate + CO2 + NADPH + H+ [EC 1.3.1.13]. Catalysed by prephenate dehydrogenase (NADP+) (TYR1, K00211).
Step 3: 3-(4-Hydroxyphenyl)pyruvate <=> L-Tyrosine. Reaction R00734 (ASP5, aspB, aspC, TAT, hisC, tyrB, ARO8, ARO9, yhdR, GOT1, GOT2, PAT), as in step 1 of module M00044.

GABA (gamma-Aminobutyrate) shunt (module M00027):
Step 1: L-Glutamate <=> 4-Aminobutanoate. Reaction R00261: L-Glutamate <=> 4-Aminobutanoate + CO2 [EC 4.1.1.15]. Catalysed by glutamate decarboxylase (gadB, gadA, K01580).
Step 2: 4-Aminobutanoate <=> Succinate semialdehyde. Reaction R01648: 4-Aminobutanoate + 2-Oxoglutarate <=> Succinate semialdehyde + L-Glutamate [EC 2.6.1.19]. Catalysed by 4-aminobutyrate aminotransferase (puuE, K00823); 4-aminobutyrate aminotransferase / (S)-3-amino-2-methylpropionate transaminase / 5-aminovalerate transaminase (gabT, K07250); 4-aminobutyrate aminotransferase / (S)-3-amino-2-methylpropionate transaminase (ABAT, K13524); 5-aminovalerate/4-aminobutyrate aminotransferase (davT, gabT, K14268). Alternatively: Reaction R10178: 4-Aminobutanoate + Pyruvate <=> Succinate semialdehyde + L-Alanine [EC 2.6.1.96]. Catalysed by 4-aminobutyrate---pyruvate transaminase (POP2, K16871).
Step 3: Succinate semialdehyde <=> Succinate. Reaction R00713: Succinate semialdehyde + NAD+ + H2O <=> Succinate + NADH + H+ [EC 1.2.1.16, 1.2.1.24]. Catalysed by succinate-semialdehyde dehydrogenase / glutarate-semialdehyde dehydrogenase (gabD, K00135); succinate-semialdehyde dehydrogenase (ALDH5A1, K00139); succinate-semialdehyde dehydrogenase (sad, K08324); succinate-semialdehyde dehydrogenase, mitochondrial (SSADH, K17761). Alternatively: Reaction R00714: Succinate semialdehyde + NADP+ + H2O <=> Succinate + NADPH + H+ [EC 1.2.1.16, 1.2.1.79]. Catalysed by succinate-semialdehyde dehydrogenase / glutarate-semialdehyde dehydrogenase (gabD, K00135); succinate-semialdehyde dehydrogenase (sad, K08324).

Ethylene biosynthesis, methionine => ethylene (module M00368):
Step 1: L-Methionine <=> S-Adenosyl-L-methionine. Reaction R00177 (metK), as in step 1 of module M00034.
Step 2: S-Adenosyl-L-methionine <=> 1-Aminocyclopropane-1-carboxylate. Reaction R00179: S-Adenosyl-L-methionine <=> 1-Aminocyclopropane-1-carboxylate + 5'-Methylthioadenosine [EC 4.4.1.14]. Catalysed by 1-aminocyclopropane-1-carboxylate synthase (ACS, K01762); 1-aminocyclopropane-1-carboxylate synthase 1/2/6 (ACS1_2_6, K20772).
Step 3: 1-Aminocyclopropane-1-carboxylate <=> Ethylene. Reaction R07214: 1-Aminocyclopropane-1-carboxylate + Ascorbate + Oxygen <=> Ethylene + Cyanide ion + Dehydroascorbate + CO2 + 2 H2O [EC 1.14.17.4]. Catalysed by aminocyclopropanecarboxylate oxidase (K05933).

Methanogenesis, methanol => methane (module M00356):
Step 1: Methanol <=> 2-(Methylthio)ethanesulfonate. Reaction R09098: Methanol + Coenzyme M <=> 2-(Methylthio)ethanesulfonate + H2O [EC 2.1.1.246, 2.1.1.90]. Catalysed by methanol---5-hydroxybenzimidazolylcobamide Co-methyltransferase (mtaB, K04480); [methyl-Co(III) methanol/glycine betaine-specific corrinoid protein]:coenzyme M methyltransferase (mtaA, K14080); methanol corrinoid protein (mtaC, K14081).
Step 2: 2-(Methylthio)ethanesulfonate + Coenzyme B <=> Methane + Coenzyme M 7-mercaptoheptanoylthreonine-phosphate heterodisulfide. Reaction R04541 (mcrA, mcrB, mcrG), as in step 7 of module M00567.
Step 3: Coenzyme M 7-mercaptoheptanoylthreonine-phosphate heterodisulfide <=> Coenzyme B. Reaction R11931 (hdrA2, hdrB2, hdrC2, hdrA1, hdrB1, hdrC1), as in step 8 of module M00567. Alternatively: Reaction R04540 (hdrD, hdrE), as in step 8 of module M00567. Alternatively: Reaction R11928 (hdrA2, hdrB2, hdrC2), as in step 8 of module M00567. Alternatively: Reaction R11943 (hdrA2, hdrB2, hdrC2, mvhA, mvhD, mvhG), as in step 8 of module M00567. Alternatively: Reaction R11944 (fdhB, hdrA2, hdrB2, hdrC2, mvhD, fdhA), as in step 8 of module M00567.

Inositol phosphate metabolism, Ins(1,3,4)P3 => phytate (module M00132):
Step 1: 1D-myo-Inositol 1,3,4-trisphosphate <=> 1D-myo-Inositol 1,3,4,6-tetrakisphosphate. Reaction R03429: ATP + 1D-myo-Inositol 1,3,4-trisphosphate <=> ADP + 1D-myo-Inositol 1,3,4,6-tetrakisphosphate [EC 2.7.1.159]. Catalysed by inositol-1,3,4-trisphosphate 5/6-kinase / inositol-tetrakisphosphate 1-kinase (ITPK1, K00913); inositol-1,3,4-trisphosphate 5/6-kinase (ITPK4, K01765).
Step 2: 1D-myo-Inositol 1,3,4,6-tetrakisphosphate <=> 1D-myo-Inositol 1,3,4,5,6-pentakisphosphate. Reaction R03478: ATP + 1D-myo-Inositol 1,3,4,6-tetrakisphosphate <=> ADP + 1D-myo-Inositol 1,3,4,5,6-pentakisphosphate [EC 2.7.1.140]. Catalysed by inositol-polyphosphate multikinase (IPMK, IPK2, K00915).
Step 3: 1D-myo-Inositol 1,3,4,5,6-pentakisphosphate <=> Phytic acid. Reaction R05202: Phytic acid + ADP <=> 1D-myo-Inositol 1,3,4,5,6-pentakisphosphate + ATP [EC 2.7.1.158]. Catalysed by inositol-pentakisphosphate 2-kinase (IPPK, K10572); inositol-pentakisphosphate 2-kinase (IPK1, K19786).

Tyrosine biosynthesis, chorismate => arogenate => tyrosine (module M00040):
Step 1: Chorismate <=> Prephenate. Reaction R01715 (chorismate mutase, tyrA1, pheA1, AROA1, aroH, pheB, aroG, pheA, tyrA), as in step 1 of module M00024.
Step 2: Prephenate <=> L-Arogenate. Reaction R01731: Oxaloacetate + L-Arogenate <=> L-Aspartate + Prephenate [EC 2.6.1.57, 2.6.1.78]. Catalysed by aromatic-amino-acid transaminase (tyrB, K00832); bifunctional aspartate aminotransferase and glutamate/aspartate-prephenate aminotransferase (PAT, AAT, K15849).
Step 3: L-Arogenate <=> L-Tyrosine. Reaction R00732: L-Arogenate + NAD+ <=> L-Tyrosine + CO2 + NADH + H+ [EC 1.3.1.43, 1.3.1.79]. Catalysed by cyclohexadieny/prephenate dehydrogenase (tyrC, K00220); cyclohexadieny/prephenate dehydrogenase / 3-phosphoshikimate 1-carboxyvinyltransferase (K24018). Alternatively: Reaction R00733: L-Arogenate + NADP+ <=> L-Tyrosine + CO2 + NADPH + H+ [EC 1.3.1.78, 1.3.1.79]. Catalysed by arogenate dehydrogenase (NADP+) (tyrAa, K15226); arogenate dehydrogenase (NADP+), plant (TYRAAT, K15227).

Flavonoid biosynthesis, naringenin => pelargonidin (module M00138):
Step 1: Naringenin <=> Dihydrokaempferol. Reaction R02444: Naringenin + 2-Oxoglutarate + Oxygen <=> Dihydrokaempferol + Succinate + CO2 [EC 1.14.11.9]. Catalysed by naringenin 3-dioxygenase (F3H, K00475).
Step 2: Dihydrokaempferol <=> cis-3,4-Leucopelargonidin. Reaction R03123: cis-3,4-Leucopelargonidin + NADP+ <=> Dihydrokaempferol + NADPH + H+ [EC 1.1.1.219]. Catalysed by bifunctional dihydroflavonol 4-reductase/flavanone 4-reductase (DFR, K13082).
Step 3: cis-3,4-Leucopelargonidin <=> Pelargonidin. Reaction R04276: cis-3,4-Leucopelargonidin + 2-Oxoglutarate + Oxygen <=> Pelargonidin + Succinate + CO2 + 2 H2O [EC 1.14.20.4]. Catalysed by anthocyanidin synthase (ANS, K05277).

Glycosaminoglycan biosynthesis, chondroitin sulfate backbone (module M00058):
Step 1: (Gal)2 (GlcA)1 (Xyl)1 (Ser)1 <=> (Gal)2 (GalNAc)1 (GlcA)1 (Xyl)1 (Ser)1. Reaction R05929: UDP-N-acetyl-D-galactosamine + G00157 <=> UDP + G00158 [EC 2.4.1.174]. Catalysed by chondroitin sulfate N-acetylgalactosaminyltransferase 1/2 (CSGALNACT1_2, K00746).
Step 2: (Gal)2 (GalNAc)1 (GlcA)1 (Xyl)1 (Ser)1 <=> (Gal)2 (GalNAc)1 (GlcA)2 (Xyl)1 (Ser)1. Reaction R05931: UDP-D-glucuronate + G00158 <=> UDP + G00159 [EC 2.4.1.226]. Catalysed by chondroitin polymerizing factor (CHPF, K00747); chondroitin polymerizing factor 2 (CHPF2, K03419); chondroitin sulfate synthase (CHSY, K13499); chondroitin synthase (fcbD, K13500).
Step 3: (Gal)2 (GalNAc)1 (GlcA)2 (Xyl)1 (Ser)1 <=> (Gal)2 (GalNAc)2 (GlcA)2 (Xyl)1 (Ser)1. Reaction R05932: UDP-N-acetyl-D-galactosamine + G00159 <=> UDP + G00160 [EC 2.4.1.175]. Catalysed by chondroitin polymerizing factor (CHPF, K00747); chondroitin sulfate synthase (CHSY, K13499); chondroitin synthase (fcbD, K13500).

Glycosaminoglycan biosynthesis, heparan sulfate backbone (module M00059):
Step 1: (Gal)2 (GlcA)1 (Xyl)1 (Ser)1 <=> (Gal)2 (GlcA)1 (GlcNAc)1 (Xyl)1 (Ser)1. Reaction R05930: UDP-N-acetyl-D-glucosamine + G00157 <=> UDP + G00162 [EC 2.4.1.223]. Catalysed by alpha-1,4-N-acetylglucosaminyltransferase EXTL2 (EXTL2, K02369); alpha-1,4-N-acetylglucosaminyltransferase EXTL3 (EXTL3, K02370).
Step 2: (Gal)2 (GlcA)1 (GlcNAc)1 (Xyl)1 (Ser)1 <=> (Gal)2 (GlcA)2 (GlcNAc)1 (Xyl)1 (Ser)1. Reaction R05935: UDP-D-glucuronate + G00162 <=> UDP + G00163 [EC 2.4.1.225]. Catalysed by glucuronyl/N-acetylglucosaminyl transferase EXT1 (EXT1, K02366); glucuronyl/N-acetylglucosaminyl transferase EXT2 (EXT2, K02367).
Step 3: (Gal)2 (GlcA)2 (GlcNAc)1 (Xyl)1 (Ser)1 <=> (Gal)2 (GlcA)2 (GlcNAc)2 (Xyl)1 (Ser)1. Reaction R05936: UDP-N-acetyl-D-glucosamine + G00163 <=> UDP + G00164 [EC 2.4.1.224]. Catalysed by alpha-1,4-N-acetylglucosaminyltransferase EXTL1 (EXTL1, K02368); alpha-1,4-N-acetylglucosaminyltransferase EXTL3 (EXTL3, K02370).

Citrate cycle, first carbon oxidation, oxaloacetate => 2-oxoglutarate (module M00010):
Step 1: Oxaloacetate + Acetyl-CoA <=> Citrate. Reaction R00351 (CS, prpC, citrate (Re)-synthase, MCSA), as in step 1 of module M00740.
Step 2: Citrate <=> Isocitrate. Reaction R01325 (ACO, acnB, acnA), as in step 11 of module M00173. Then: Reaction R01900 (ACO, acnB, acnA), as in step 10 of module M00173. Alternatively: Reaction R01324: Citrate <=> Isocitrate [EC 4.2.1.3]. Catalysed by aconitate hydratase (ACO, K01681); aconitate hydratase 2 / 2-methylisocitrate dehydratase (acnB, K01682); aconitate hydratase A / 2-methylisocitrate dehydratase (acnA, K27802).
Step 3: Isocitrate <=> 2-Oxoglutarate. Reaction R01899 (IDH1), as in step 4 of module M00740. Then: Reaction R00268 (IDH1), as in step 5 of module M00740. Alternatively: Reaction R00267 (IDH1), as in step 9 of module M00173. Alternatively: Reaction R00709: Isocitrate + NAD+ <=> 2-Oxoglutarate + CO2 + NADH + H+ [EC 1.1.1.286, 1.1.1.41]. Catalysed by isocitrate dehydrogenase (NAD+) (IDH3, K00030).

Cholecalciferol biosynthesis (module M00103):
Step 1: 7-Dehydrocholesterol <=> Vitamin D3. Reaction R03311: 7-Dehydrocholesterol + hn <=> Vitamin D3. Non-enzymatic.
Step 2: Vitamin D3 <=> Calcidiol. Reaction R03611: Calcidiol + [Oxidized NADPH---hemoprotein reductase] + H2O <=> Vitamin D3 + [Reduced NADPH---hemoprotein reductase] + Oxygen [EC 1.14.14.24]. Catalysed by vitamin D 25-hydroxylase (CYP2R1, K07419).
Step 3: Calcidiol <=> Calcitriol. Reaction R03610: Calcidiol + 2 Reduced adrenal ferredoxin + 2 H+ + Oxygen <=> Calcitriol + Oxidized adrenal ferredoxin + H2O [EC 1.14.15.18]. Catalysed by calcidiol 1-monooxygenase (25-hydroxyvitamin D3 1alpha-hydroxylase) (CYP27B1, K07438).

Conjugated bile acid biosynthesis, cholate => taurocholate/glycocholate (module M00106):
Step 1: Cholic acid <=> Choloyl-CoA. Reaction R02794: ATP + Cholic acid + CoA <=> AMP + Diphosphate + Choloyl-CoA [EC 6.2.1.7]. Catalysed by solute carrier family 27 (fatty acid transporter), member 5 (SLC27A5, FATP5, K08748).
Step 2: Choloyl-CoA <=> Taurocholate. Reaction R03720: Choloyl-CoA + Taurine <=> CoA + Taurocholate [EC 2.3.1.65]. Catalysed by bile acid-CoA:amino acid N-acyltransferase (BAAT, K00659).
Step 3: From the product of step 1: Choloyl-CoA <=> Glycocholate. Reaction R03718: Choloyl-CoA + Glycine <=> CoA + Glycocholate [EC 2.3.1.65]. Catalysed by bile acid-CoA:amino acid N-acyltransferase (BAAT, K00659).

Penicillin biosynthesis, aminoadipate + cycteine + valine => penicillin (module M00672):
Step 1: L-2-Aminoadipate + L-Valine + L-Cysteine <=> delta-(L-2-Aminoadipyl)-L-cysteinyl-D-valine. Reaction R04870 (PCBAB), as in step 1 of module M00673.
Step 2: delta-(L-2-Aminoadipyl)-L-cysteinyl-D-valine <=> Isopenicillin N. Reaction R04872 (PCBC), as in step 2 of module M00673.
Step 3: Isopenicillin N <=> Penicillin. Reaction R06361: Isopenicillin N + Acyl-CoA + H2O <=> Penicillin + CoA + L-2-Aminoadipate [EC 2.3.1.164]. Catalysed by isopenicillin-N N-acyltransferase (PENDE, K10852).

Acylglycerol degradation (module M00098):
Step 1: Triacylglycerol <=> 1,2-Diacyl-sn-glycerol. Reaction R02250: Triacylglycerol + H2O <=> 1,2-Diacyl-sn-glycerol + Fatty acid [EC 3.1.1.3]. Catalysed by triacylglycerol lipase (lip, TGL2, K01046); bile salt-stimulated lipase (CEL, K12298); patatin-like phospholipase domain-containing protein 3 (PNPLA3, K13534); pancreatic triacylglycerol lipase (PNLIP, PL, K14073); pancreatic lipase-related protein 1 (PNLIPRP1, PLRP1, K14074); pancreatic lipase-related protein 2 (PNLIPRP2, PLRP2, K14075); pancreatic lipase-related protein 3 (PNLIPRP3, PLRP3, K14076); gastric triacylglycerol lipase (LIPF, K14452); TAG lipase / steryl ester hydrolase / phospholipase A2 / LPA acyltransferase (TGL4, K14674); TAG lipase / lysophosphatidylethanolamine acyltransferase (TGL3, K14675); patatin-like phospholipase domain-containing protein 2 (PNPLA2, ATGL, K16816); lipase ATG15 (ATG15, AUT5, K17900); hepatic triacylglycerol lipase (LIPC, K22283); endothelial lipase (LIPG, K22284).
Step 2: 1,2-Diacyl-sn-glycerol <=> 1-Acylglycerol. Reaction R02687: 1,2-Diacyl-sn-glycerol + H2O <=> 1-Acylglycerol + Fatty acid [EC 3.1.1.3]. Catalysed by triacylglycerol lipase (lip, TGL2, K01046); bile salt-stimulated lipase (CEL, K12298); patatin-like phospholipase domain-containing protein 3 (PNPLA3, K13534); pancreatic triacylglycerol lipase (PNLIP, PL, K14073); pancreatic lipase-related protein 1 (PNLIPRP1, PLRP1, K14074); pancreatic lipase-related protein 2 (PNLIPRP2, PLRP2, K14075); pancreatic lipase-related protein 3 (PNLIPRP3, PLRP3, K14076); gastric triacylglycerol lipase (LIPF, K14452); TAG lipase / steryl ester hydrolase / phospholipase A2 / LPA acyltransferase (TGL4, K14674); TAG lipase / lysophosphatidylethanolamine acyltransferase (TGL3, K14675); patatin-like phospholipase domain-containing protein 2 (PNPLA2, ATGL, K16816); lipase ATG15 (ATG15, AUT5, K17900); hepatic triacylglycerol lipase (LIPC, K22283); endothelial lipase (LIPG, K22284).
Step 3: 1-Acylglycerol <=> Glycerol. Reaction R01351: 1-Acylglycerol + H2O <=> Glycerol + Fatty acid [EC 3.1.1.23]. Catalysed by acylglycerol lipase (MGLL, K01054); abhydrolase domain-containing protein 16A (ABHD16A, K25824); acylglycerol lipase (MGL2, K28801).

Carbazole degradation, carbazole => 2-oxopent-4-enoate + anthranilate (module M00544):
Step 1: Carbazole => 2'-Aminobiphenyl-2,3-diol. Reaction R05414: Carbazole + Oxygen + NADH + H+ <=> 2'-Aminobiphenyl-2,3-diol + NAD+ [EC 1.14.12.22]. Catalysed by carbazole 1,9a-dioxygenase (carAa, K15751); carbazole 1,9a-dioxygenase ferredoxin component (carAc, K15752); carbazole 1,9a-dioxygenase ferredoxin reductase component (carAd, K15753). Alternatively: Reaction R09512: Carbazole + NADPH + H+ + Oxygen <=> 2'-Aminobiphenyl-2,3-diol + NADP+ [EC 1.14.12.22]. Catalysed by carbazole 1,9a-dioxygenase (carAa, K15751); carbazole 1,9a-dioxygenase ferredoxin component (carAc, K15752); carbazole 1,9a-dioxygenase ferredoxin reductase component (carAd, K15753).
Step 2: 2'-Aminobiphenyl-2,3-diol <=> 2-Hydroxy-6-oxo-(2'-aminophenyl)-hexa-2,4-dienoate. Reaction R05415: 2'-Aminobiphenyl-2,3-diol + Oxygen <=> 2-Hydroxy-6-oxo-(2'-aminophenyl)-hexa-2,4-dienoate [EC 1.13.11.-]. Catalysed by 2'-aminobiphenyl-2,3-diol 1,2-dioxygenase, small subunit (carBa, K15754); 2'-aminobiphenyl-2,3-diol 1,2-dioxygenase, large subunit (carBb, K15755).
Step 3: 2-Hydroxy-6-oxo-(2'-aminophenyl)-hexa-2,4-dienoate <=> 2-Hydroxy-2,4-pentadienoate + Anthranilate. Reaction R05365: 2-Hydroxy-6-oxo-(2'-aminophenyl)-hexa-2,4-dienoate + H2O <=> 2-Hydroxy-2,4-pentadienoate + Anthranilate [EC 3.7.1.13]. Catalysed by 2-hydroxy-6-oxo-6-(2'-aminophenyl)hexa-2,4-dienoate hydrolase (carC, K15756).

UDP-Glc biosynthesis, Glc => UDP-Glc (module M00549):
Step 1: alpha-D-Glucose <=> alpha-D-Glucose 6-phosphate. Reaction R01786 (HK, glk, GCK), as in step 1 of module M00001. Alternatively: Reaction R02189 (ppgK), as in step 1 of module M00001.
Step 2: alpha-D-Glucose 6-phosphate <=> D-Glucose 1-phosphate. Reaction R00959: D-Glucose 1-phosphate <=> alpha-D-Glucose 6-phosphate [EC 5.4.2.2, 5.4.2.5]. Catalysed by phosphoglucomutase (pgm, K01835); phosphomannomutase / phosphoglucomutase (pmm-pgm, K15778); phosphoglucomutase / phosphopentomutase (PGM2, K15779).
Step 3: D-Glucose 1-phosphate <=> UDP-glucose. Reaction R00289 (UGP2, USP, UGP3, cugP), as in step 1 of module M00129.

Cymene degradation, p-cymene => p-cumate (module M00419):
Step 1: p-Cymene <=> p-Cumic alcohol. Reaction R05266: p-Cymene + Oxygen + 2 Reduced ferredoxin + 2 H+ <=> p-Cumic alcohol + 2 Oxidized ferredoxin + H2O [EC 1.14.15.25]. Catalysed by p-cymene methyl-monooxygenase (cymAa, K10616); p-cymene methyl-monooxygenase electron transfer component (cymAb, K18293).
Step 2: p-Cumic alcohol <=> 4-Isopropylbenzaldehyde. Reaction R05232: p-Cumic alcohol + NAD+ <=> 4-Isopropylbenzaldehyde + NADH + H+. Catalysed by p-cumic alcohol dehydrogenase (cymB, K10617).
Step 3: 4-Isopropylbenzaldehyde <=> p-Cumate. Reaction R05235: 4-Isopropylbenzaldehyde + NAD+ + H2O <=> p-Cumate + NADH + H+ [EC 1.2.1.29]. Catalysed by p-cumic aldehyde dehydrogenase (cymC, K10618).

Toluene degradation, toluene => benzoate (module M00538):
Step 1: Toluene <=> Benzyl alcohol. Reaction R02550: Benzyl alcohol + 2 Oxidized ferredoxin + H2O <=> Toluene + Oxygen + 2 Reduced ferredoxin + 2 H+ [EC 1.14.15.26, 1.14.13.-]. Catalysed by toluene methyl-monooxygenase (xylM, K15757); toluene methyl-monooxygenase electron transfer component (xylA, K15758); toluene monooxygenase system protein A (tmoA, tbuA1, K15760); toluene monooxygenase system protein B (tmoB, tbuU, K15761); toluene monooxygenase system ferredoxin subunit (tmoC, tbuB, K15762); toluene monooxygenase system protein D (tmoD, tbuV, K15763); toluene monooxygenase system protein E (tmoE, tbuA2, K15764); toluene monooxygenase electron transfer component (tmoF, tbuC, K15765).
Step 2: Benzyl alcohol <=> Benzaldehyde. Reaction R01763: Benzyl alcohol + NAD+ <=> Benzaldehyde + NADH + H+ [EC 1.1.1.90]. Catalysed by aryl-alcohol dehydrogenase (K00055).
Step 3: Benzaldehyde <=> Benzoate. Reaction R01419: Benzaldehyde + NAD+ + H2O <=> Benzoate + NADH + H+ [EC 1.2.1.28]. Catalysed by benzaldehyde dehydrogenase (NAD) (xylC, K00141).

Glycosphingolipid biosynthesis, ganglio series, LacCer => GT3 (module M00069):
Step 1: Lactosylceramide <=> GM3. Reaction R05937: CMP-N-acetylneuraminate + Lactosylceramide <=> CMP + GM3 [EC 2.4.3.9]. Catalysed by lactosylceramide alpha-2,3-sialyltransferase (sialyltransferase 9) (ST3GAL5, K03370).
Step 2: GM3 <=> GD3. Reaction R05940: CMP-N-acetylneuraminate + GM3 <=> CMP + GD3 [EC 2.4.3.8]. Catalysed by alpha-N-acetylneuraminate alpha-2,8-sialyltransferase (sialyltransferase 8A) (ST8SIA1, K03371).
Step 3: GD3 <=> GT3. Reaction R05947: CMP-N-acetylneuraminate + GD3 <=> CMP + GT3 [EC 2.4.3.8]. Catalysed by alpha-N-acetyl-neuraminate alpha-2,8-sialyltransferase (sialyltransferase 8E) (ST8SIA5, K03369); alpha-N-acetylneuraminate alpha-2,8-sialyltransferase (sialyltransferase 8A) (ST8SIA1, K03371).

Carbapenem-3-carboxylate biosynthesis, pyrroline-5-carboxylate + malonyl-CoA => carbapenem-3-carboxylate (module M00675):
Step 1: (S)-1-Pyrroline-5-carboxylate + Malonyl-CoA <=> (2S,5S)-trans-Carboxymethylproline. Reaction R10485: Malonyl-CoA + (S)-1-Pyrroline-5-carboxylate + H2O <=> CoA + (2S,5S)-trans-Carboxymethylproline + CO2 [EC 2.3.1.226]. Catalysed by carboxymethylproline synthase (cpmB, carB, K18317); carboxymethylproline synthase (thnE, K18583).
Step 2: (2S,5S)-trans-Carboxymethylproline <=> (3S,5S)-Carbapenam-3-carboxylic acid. Reaction R10556: ATP + (2S,5S)-trans-Carboxymethylproline <=> AMP + Diphosphate + (3S,5S)-Carbapenam-3-carboxylic acid [EC 6.3.3.6]. Catalysed by carbapenam-3-carboxylate synthase (cpmA, carA, K18316); carbapenam-3-carboxylate synthase (thnM, K18582).
Step 3: (3S,5S)-Carbapenam-3-carboxylic acid <=> (5R)-Carbapen-2-em-3-carboxylate. Reaction R10415: (3S,5S)-Carbapenam-3-carboxylic acid + 2-Oxoglutarate + Oxygen <=> (5R)-Carbapen-2-em-3-carboxylate + Succinate + CO2 + H2O [EC 1.14.20.3, 1.14.20.-]. Catalysed by (5R)-carbapenem-3-carboxylate synthase (cpmC, carC, K18315).

Leucine biosynthesis, 2-oxoisovalerate => 2-oxoisocaproate (module M00432):
Step 1: 3-Methyl-2-oxobutanoic acid + Acetyl-CoA <=> alpha-Isopropylmalate. Reaction R01213: alpha-Isopropylmalate + CoA <=> Acetyl-CoA + 3-Methyl-2-oxobutanoic acid + H2O [EC 2.3.3.13]. Catalysed by 2-isopropylmalate synthase (leuA, IMS, K01649).
Step 2: alpha-Isopropylmalate => (2R,3S)-3-Isopropylmalate. Reaction R03968: alpha-Isopropylmalate <=> 2-Isopropylmaleate + H2O [EC 4.2.1.33]. Catalysed by 3-isopropylmalate dehydratase (LEU1, K01702); 3-isopropylmalate/(R)-2-methylmalate dehydratase large subunit (leuC, IPMI-L, K01703); 3-isopropylmalate/(R)-2-methylmalate dehydratase small subunit (leuD, IPMI-S, K01704); 3-isopropylmalate/methylthioalkylmalate dehydratase small subunit (MAM-IS, IPMI2, K21359). Then: Reaction R04001: (2R,3S)-3-Isopropylmalate <=> 2-Isopropylmaleate + H2O [EC 4.2.1.33]. Catalysed by 3-isopropylmalate dehydratase (LEU1, K01702); 3-isopropylmalate/(R)-2-methylmalate dehydratase large subunit (leuC, IPMI-L, K01703); 3-isopropylmalate/(R)-2-methylmalate dehydratase small subunit (leuD, IPMI-S, K01704); 3-isopropylmalate/methylthioalkylmalate dehydratase small subunit (MAM-IS, IPMI2, K21359).
Step 3: (2R,3S)-3-Isopropylmalate <=> 4-Methyl-2-oxopentanoate. Reaction R04426: (2R,3S)-3-Isopropylmalate + NAD+ <=> (2S)-2-Isopropyl-3-oxosuccinate + NADH + H+ [EC 1.1.1.85]. Catalysed by 3-isopropylmalate dehydrogenase (leuB, IMDH, K00052); 3-isopropylmalate/methylthioalkylmalate dehydrogenase (MAM-D, IMDH3, K21360). Then: Reaction R01652: 4-Methyl-2-oxopentanoate + CO2 <=> (2S)-2-Isopropyl-3-oxosuccinate [EC 1.1.1.85]. Enzyme: 3-isopropylmalate dehydrogenase.

Pectin degradation (module M00081):
Step 1: Pectin <=> Pectate. Reaction R02362: Pectin + n H2O <=> n Methanol + Pectate [EC 3.1.1.11]. Catalysed by pectinesterase (K01051).
Step 2: Pectate <=> Digalacturonate. Reaction R02360: Pectate + H2O <=> Digalacturonate + Pectate [EC 3.2.1.15, 3.2.1.82]. Catalysed by polygalacturonase (K01184).
Step 3: Digalacturonate <=> D-Galacturonate. Reaction R07413: Digalacturonate + H2O <=> 2 D-Galacturonate [EC 3.2.1.67]. Catalysed by galacturan 1,4-alpha-galacturonidase (K01213); galacturan 1,4-alpha-galacturonidase (lplD, K22933).

Phthalate degradation, phthalate => protocatechuate (module M00623):
Step 1: Phthalate <=> cis-4,5-Dihydroxycyclohexa-1(6),2-diene-1,2-dicarboxylate. Reaction R03630: Phthalate + Oxygen + NADH + H+ <=> cis-4,5-Dihydroxycyclohexa-1(6),2-diene-1,2-dicarboxylate + NAD+ [EC 1.14.12.7]. Catalysed by phthalate 4,5-dioxygenase (pht3, K18068); phthalate 4,5-dioxygenase reductase component (pht2, K18069).
Step 2: cis-4,5-Dihydroxycyclohexa-1(6),2-diene-1,2-dicarboxylate <=> 4,5-Dihydroxyphthalate. Reaction R05275: cis-4,5-Dihydroxycyclohexa-1(6),2-diene-1,2-dicarboxylate + NAD+ <=> 4,5-Dihydroxyphthalate + NADH + H+ [EC 1.3.1.64]. Catalysed by phthalate 4,5-cis-dihydrodiol dehydrogenase (pht4, K18067).
Step 3: 4,5-Dihydroxyphthalate <=> 3,4-Dihydroxybenzoate. Reaction R01635: 4,5-Dihydroxyphthalate <=> 3,4-Dihydroxybenzoate + CO2 [EC 4.1.1.55]. Catalysed by 4,5-dihydroxyphthalate decarboxylase (pht5, K04102).

Phthalate degradation, phthalate => protocatechuate (module M00636):
Step 1: Phthalate <=> Phthalate 3,4-cis-dihydrodiol. Reaction R09227: Phthalate + Oxygen + NADH + H+ <=> Phthalate 3,4-cis-dihydrodiol + NAD+ [EC 1.14.12.-]. Catalysed by phthalate 3,4-dioxygenase subunit alpha (phtAa, K18251); phthalate 3,4-dioxygenase subunit beta (phtAb, K18252); phthalate 3,4-dioxygenase ferredoxin component (phtAc, K18253); phthalate 3,4-dioxygenase ferredoxin reductase component (phtAd, K18254).
Step 2: Phthalate 3,4-cis-dihydrodiol <=> 3,4-Dihydroxyphthalate. Reaction R09228: Phthalate 3,4-cis-dihydrodiol + NAD+ <=> 3,4-Dihydroxyphthalate + NADH + H+ [EC 1.3.1.-]. Catalysed by phthalate 3,4-cis-dihydrodiol dehydrogenase (phtB, K18255).
Step 3: 3,4-Dihydroxyphthalate <=> 3,4-Dihydroxybenzoate. Reaction R01634: 3,4-Dihydroxyphthalate <=> 3,4-Dihydroxybenzoate + CO2 [EC 4.1.1.69]. Catalysed by 3,4-dihydroxyphthalate decarboxylase (phtC, K18256).

Phosphatidylcholine (PC) biosynthesis, choline => PC (module M00090):
Step 1: Choline <=> Choline phosphate. Reaction R01021: ATP + Choline <=> ADP + Choline phosphate [EC 2.7.1.32]. Catalysed by choline kinase (CKI1, K00866); choline/ethanolamine kinase (CHK, K14156).
Step 2: Choline phosphate <=> CDP-choline. Reaction R01890: CTP + Choline phosphate <=> Diphosphate + CDP-choline [EC 2.7.7.15]. Catalysed by choline-phosphate cytidylyltransferase (PCYT1, K00968).
Step 3: CDP-choline <=> Phosphatidylcholine. Reaction R01321: CDP-choline + 1,2-Diacyl-sn-glycerol <=> CMP + Phosphatidylcholine [EC 2.7.8.2]. Catalysed by diacylglycerol cholinephosphotransferase (CHPT1, CPT1, K00994); choline/ethanolamine phosphotransferase (CEPT1, K13644).

Phosphatidylcholine (PC) biosynthesis, PE => PC (module M00091):
Step 1: Phosphatidylethanolamine <=> Phosphatidyl-N-methylethanolamine. Reaction R02056: S-Adenosyl-L-methionine + Phosphatidylethanolamine <=> S-Adenosyl-L-homocysteine + Phosphatidyl-N-methylethanolamine [EC 2.1.1.17]. Catalysed by phosphatidylethanolamine/phosphatidyl-N-methylethanolamine N-methyltransferase (PEMT, K00551); phosphatidylethanolamine/phosphatidyl-N-methylethanolamine N-methyltransferase (pmtA, K00570); phosphatidylethanolamine N-methyltransferase (CHO2, K16369).
Step 2: Phosphatidyl-N-methylethanolamine <=> Phosphatidyl-N-dimethylethanolamine. Reaction R03424: S-Adenosyl-L-methionine + Phosphatidyl-N-methylethanolamine <=> S-Adenosyl-L-homocysteine + Phosphatidyl-N-dimethylethanolamine [EC 2.1.1.16, 2.1.1.71]. Catalysed by phosphatidyl-N-methylethanolamine N-methyltransferase (PLMT, K00550); phosphatidylethanolamine/phosphatidyl-N-methylethanolamine N-methyltransferase (PEMT, K00551); phosphatidylethanolamine/phosphatidyl-N-methylethanolamine N-methyltransferase (pmtA, K00570).
Step 3: Phosphatidyl-N-dimethylethanolamine <=> Phosphatidylcholine. Reaction R01320: S-Adenosyl-L-methionine + Phosphatidyl-N-dimethylethanolamine <=> S-Adenosyl-L-homocysteine + Phosphatidylcholine [EC 2.1.1.16, 2.1.1.71]. Catalysed by phosphatidyl-N-methylethanolamine N-methyltransferase (PLMT, K00550); phosphatidylethanolamine/phosphatidyl-N-methylethanolamine N-methyltransferase (PEMT, K00551); phosphatidylethanolamine/phosphatidyl-N-methylethanolamine N-methyltransferase (pmtA, K00570).

Phosphatidylethanolamine (PE) biosynthesis, ethanolamine => PE (module M00092):
Step 1: Ethanolamine <=> Ethanolamine phosphate. Reaction R01468: ATP + Ethanolamine <=> ADP + Ethanolamine phosphate [EC 2.7.1.82]. Catalysed by ethanolamine kinase (ETNK, EKI, K00894); choline/ethanolamine kinase (CHK, K14156).
Step 2: Ethanolamine phosphate <=> CDP-ethanolamine. Reaction R02038: CTP + Ethanolamine phosphate <=> Diphosphate + CDP-ethanolamine [EC 2.7.7.14]. Catalysed by ethanolamine-phosphate cytidylyltransferase (PCYT2, K00967).
Step 3: CDP-ethanolamine <=> Phosphatidylethanolamine. Reaction R02057: CDP-ethanolamine + 1,2-Diacyl-sn-glycerol <=> CMP + Phosphatidylethanolamine [EC 2.7.8.1]. Catalysed by ethanolaminephosphotransferase (EPT1, K00993); choline/ethanolamine phosphotransferase (CEPT1, K13644).

Phosphatidylethanolamine (PE) biosynthesis, PA => PS => PE (module M00093):
Step 1: Phosphatidate <=> CDP-diacylglycerol. Reaction R01799: CTP + Phosphatidate <=> Diphosphate + CDP-diacylglycerol [EC 2.7.7.41]. Catalysed by phosphatidate cytidylyltransferase (CDS1, CDS2, K00981).
Step 2: CDP-diacylglycerol <=> Phosphatidylserine. Reaction R01800: CDP-diacylglycerol + L-Serine <=> CMP + Phosphatidylserine [EC 2.7.8.8]. Catalysed by CDP-diacylglycerol---serine O-phosphatidyltransferase (pssA, K00998); CDP-diacylglycerol---serine O-phosphatidyltransferase (CHO1, pssA, K17103).
Step 3: Phosphatidylserine <=> Phosphatidylethanolamine. Reaction R02055: Phosphatidylserine <=> Phosphatidylethanolamine + CO2 [EC 4.1.1.65]. Catalysed by phosphatidylserine decarboxylase (psd, PISD, K01613).

Maduropeptin beta-hydroxy acid moiety biosynthesis, tyrosine => 3-(4-hydroxyphenyl)-3-oxopropanoyl-PCP (module M00828):
Step 1: L-Tyrosine <=> (S)-beta-Tyrosine. Reaction R11366 (sgcC4), as in step 1 of module M00827.
Step 2: (S)-beta-Tyrosine <=> (S)-beta-Tyrosyl-[pcp]. Reaction R11367 (sgcC1), as in step 2 of module M00827.
Step 3: Reaction R11369: (S)-beta-Tyrosyl-[pcp] <=> 3-(4-Hydroxyphenyl)-3-oxopropanoyl-[pcp]. Catalysed by PLP-dependent transaminase (mdpC7, K21188).

3,6-Dimethylsalicylyl-CoA biosynthesis, malonyl-CoA => 6-methylsalicylate => 3,6-dimethylsalicylyl-CoA (module M00829):
Step 1: Malonyl-CoA <=> 6-Methylsalicylate. Reaction R07253: Acetyl-CoA + 3 Malonyl-CoA + NADPH + H+ <=> 6-Methylsalicylate + 4 CoA + 3 CO2 + NADP+ + H2O [EC 2.3.1.165]. Catalysed by 6-methylsalicylic acid synthase (ATX, chlB1, K15320).
Step 2: 6-Methylsalicylate <=> 6-Methylsalicylyl-CoA. Reaction R11370: ATP + 6-Methylsalicylate + CoA <=> AMP + Diphosphate + 6-Methylsalicylyl-CoA [EC 6.2.1.-]. Catalysed by CoA ligase (mdpB2, K21191).
Step 3: 6-Methylsalicylyl-CoA <=> 3,6-Dimethylsalicylyl-CoA. Reaction R11371: S-Adenosyl-L-methionine + 6-Methylsalicylyl-CoA <=> S-Adenosyl-L-homocysteine + 3,6-Dimethylsalicylyl-CoA [EC 2.1.1.-]. Catalysed by methyltransferase (mdpB1, K21192).

Kedarcidin 2-aza-3-chloro-beta-tyrosine moiety biosynthesis, azatyrosine => 2-aza-3-chloro-beta-tyrosyl-PCP (module M00832):
Step 1: Reaction R11391: Azatyrosine <=> (R)-2-Aza-beta-tyrosine [EC 5.4.3.-]. Catalysed by MIO-dependent 2-aza-L-tyrosine aminomutase (kedY4, K21227).
Step 2: (R)-2-Aza-beta-tyrosine <=> (R)-2-Aza-beta-tyrosyl-[pcp]. Reaction R11392: ATP + (R)-2-Aza-beta-tyrosine + Peptidyl-carrier protein <=> AMP + Diphosphate + (R)-2-Aza-beta-tyrosyl-[pcp] [EC 6.2.1.-]. Catalysed by (R)-2-aza-beta-tyrosine adenylation enzyme (kedY1, K21228).
Step 3: (R)-2-Aza-beta-tyrosyl-[pcp] <=> (R)-2-Aza-3-chloro-beta-tyrosyl-[pcp]. Reaction R11393: (R)-2-Aza-beta-tyrosyl-[pcp] + FADH2 + Cl- + Oxygen + H+ <=> (R)-2-Aza-3-chloro-beta-tyrosyl-[pcp] + FAD + 2 H2O [EC 1.14.19.-]. Catalysed by FAD-dependent halogenase (cepH, sgcC3, K16431); flavin reductase (sgcE6, mdpE6, K21185).

Heme biosynthesis, archaea, siroheme => heme (module M00847):
Step 1: Siroheme <=> 12,18-Didecarboxysiroheme. Reaction R12000: Siroheme <=> 12,18-Didecarboxysiroheme + 2 CO2 [EC 4.1.1.111]. Catalysed by siroheme decarboxylase (ahbAB, K22225).
Step 2: Reaction R12001: 12,18-Didecarboxysiroheme <=> Fe-coproporphyrin III. Catalysed by Fe-coproporphyrin III synthase (ahbC, K22226).
Step 3: Fe-coproporphyrin III <=> Heme. Reaction R12002: Fe-coproporphyrin III + 2 S-Adenosyl-L-methionine <=> Heme + 2 CO2 + 2 5'-Deoxyadenosine + 2 L-Methionine [EC 1.3.98.6]. Catalysed by AdoMet-dependent heme synthase (ahbD, K22227). Alternatively: Reaction R11522 (hemQ, chdC), as in step 9 of module M00926.

dTDP-D-mycaminose biosynthesis (module M00796):
Step 1: dTDP-4-oxo-6-deoxy-D-glucose <=> dTDP-3-oxo-6-deoxy-D-glucose. Reaction R06424 (tyl1a, qdtA), as in step 3 of module M01024.
Step 2: dTDP-3-oxo-6-deoxy-D-glucose <=> dTDP-3-amino-3,6-dideoxy-D-glucose. Reaction R06423 (tylB, qdtB), as in step 4 of module M01024.
Step 3: dTDP-3-amino-3,6-dideoxy-D-glucose <=> dTDP-D-mycaminose. Reaction R06439: dTDP-3-amino-3,6-dideoxy-D-glucose + 2 S-Adenosyl-L-methionine <=> dTDP-D-mycaminose + 2 S-Adenosyl-L-homocysteine + 2 H+ [EC 2.1.1.235]. Catalysed by dTDP-3-amino-3,6-dideoxy-alpha-D-glucopyranose N,N-dimethyltransferase (tylMI, K13307).

Kanosamine biosynthesis, glucose-6P => kanosamine (module M00877):
Step 1: D-Glucose 6-phosphate <=> 3-Dehydro-D-glucose 6-phosphate. Reaction R10519: D-Glucose 6-phosphate + NAD+ <=> 3-Dehydro-D-glucose 6-phosphate + NADH + H+ [EC 1.1.1.361]. Catalysed by glucose-6-phosphate 3-dehydrogenase (ntdC, K18652).
Step 2: 3-Dehydro-D-glucose 6-phosphate <=> Kanosamine 6-phosphate. Reaction R10698: Kanosamine 6-phosphate + 2-Oxoglutarate <=> 3-Dehydro-D-glucose 6-phosphate + L-Glutamate [EC 2.6.1.104]. Catalysed by 3-dehydro-glucose-6-phosphate---glutamate transaminase (ntdA, K18653).
Step 3: Kanosamine 6-phosphate <=> Kanosamine. Reaction R10547: Kanosamine 6-phosphate + H2O <=> Kanosamine + Orthophosphate [EC 3.1.3.92]. Catalysed by kanosamine-6-phosphate phosphatase (ntdB, K18654).
